S-adenosyl-L-methionine:nocamycin E O-methyltransferase
KEGG reaction R12263

Equation:
S-Adenosyl-L-methionine + Nocamycin E <=> S-Adenosyl-L-homocysteine + Nocamycin I

Compounds:
- S-Adenosyl-L-methionine (C00019, C15H22N6O5S)
- S-Adenosyl-L-homocysteine (C00021, C14H20N6O5S)
- Nocamycin E (C22046, C25H31NO9)
- Nocamycin I (C22047, C26H33NO9)

Substrate-product pairs:
- Nocamycin E / Nocamycin I (RC00460)

Enzymes:
- nocamycin O-methyltransferase (EC 2.1.1.351)

Orthologs:
- nocamycin O-methyltransferase (ncmP, K23153)
